Glycine biosynthesis in Leptospira biflexa serovar Patoc (strain Patoc 1 / ATCC 23582 / Paris)

Class: Amino-acid biosynthesis

Sub-pathway: glycine from L-serine
Step 1 of 1: Serine hydroxymethyltransferase, gene glyA (LEPBI_I1006), UniProt B0SMI6, EC 2.1.2.1
  (6R)-5,10-methylene-5,6,7,8-tetrahydrofolate + glycine + H2O = (6S)-5,6,7,8-tetrahydrofolate + L-serine [RHEA:15481]
  Cofactors: pyridoxal 5'-phosphate
  Location: Cytoplasm
  Function: Catalyzes the reversible interconversion of serine and glycine with tetrahydrofolate (THF) serving as the one-carbon carrier. This reaction serves as the major source of one-carbon groups required for the biosynthesis of purines, thymidylate, methionine, and other important biomolecules. Also exhibits THF-independent aldolase activity toward beta-hydroxyamino acids, producing glycine and aldehydes, via a retro-aldol mechanism.
  Evidence for the pathway: by sequence model
